Target: CACNA1G
Organism: Homo sapiens
Identifier: O43497
Protein name: Voltage-dependent T-type calcium channel subunit alpha-1G

Regulation collected from pathway and interaction resources:
1. Signalling regulators without a cited paper, each activates CACNA1G: CNR1, CTNNB1, LEF1 [Wang]
2. Signalling regulators without a cited paper, each inhibits CACNA1G: STX1A [Wang]
3. LEF1 (Lymphoid enhancer-binding factor 1) induces transcription of CACNA1G [ExTRI, GEREDB, NTNU.Curated; PMID 20371816]
4. SP1 (Transcription factor Sp1) induces transcription of CACNA1G [SIGNOR; PMID 23868804]
5. 5281969 acts on CACNA1G [Guide2Pharma; PMID 11742980]
6. Binding partners, no direction known: UBQLN4 [HPRD, SPIKE; PMID 16713569]

Intercellular roles and location: cell surface, intracellular, ion channel, plasma membrane, receptor, transmembrane, transporter